Hopanoid biosynthesis: steps and enzymes across species

Class: Secondary metabolite biosynthesis. Curated in 6 organisms.

Members:
- Hydroxysqualene synthase (EC 4.2.3.156), 3 proteins: presqualene diphosphate + H2O = hydroxysqualene + diphosphate
- Presqualene diphosphate synthase (EC 2.5.1.103), 3 proteins: 2 (2E,6E)-farnesyl diphosphate = presqualene diphosphate + diphosphate
- Hydroxysqualene dehydroxylase (EC 1.17.8.1), 3 proteins: squalene + FAD + H2O + H(+) = hydroxysqualene + FADH2
- Squalene--hopene cyclase (EC 4.2.1.129, 5.4.99.17), 2 proteins: squalene = hop-22(29)-ene; squalene + H2O = hopan-22-ol
- Probable squalene--hopene cyclase (EC 4.2.1.129, 5.4.99.17), 1 protein: squalene = hop-22(29)-ene; squalene + H2O = hopan-22-ol
- Squalene--hopene cyclase (EC 5.4.99.17, 4.2.1.129), 1 protein: squalene = hop-22(29)-ene; squalene + H2O = hopan-22-ol
- Sporulenol synthase (EC 4.2.1.137), 1 protein: sporulenol = (R)-tetraprenyl-beta-curcumene + H2O
